Organism: Mus musculus
Assembly: Heterodimer

Components:
1. Il12b processed chain (Interleukin-12 subunit beta, UniProt P43432-PRO_0000010933), 1 copy
2. Il23a processed chain (Interleukin-23 subunit alpha, UniProt Q9EQ14-PRO_0000259489), 1 copy

Evidence: physical interaction evidence used in manual assertion (ECO:0000353); intact:EBI-2481408
References: PMID 25516297, PMID 19088061, PMID 18680750, PMID 16482511, PMID 12417590, PMID 12023369, PMID 11114383

Complex: Interleukin-23 complex
Complex Portal accession: CPX-3293
Also called: IL-23 complex; p19p40 complex; IL23 complex; p19-p40 complex

Cytokine complex that activates and stimulates proliferation of a wide range of lymphocytes, in particular memory T cells and Th17 cells, upon binding to its receptor subunits Il12rb1 (Q60837) and Il23r (Q8K4B4). Formation of the ligand-receptor complex (CPX-389) and tyrosine phosphorylation of the Il23r subunit initiates the JAK-STAT signaling cascade which ultimately activates transcription of interferon-gamma or Interleukin-17. Produced by antigen-presenting cells in response to Interleukin-18.

Gene Ontology: positive regulation of T-helper 17 type immune response (GO:2000318); positive regulation of interleukin-17 production (GO:0032740); positive regulation of interferon-gamma production (GO:0032729); interleukin-23 complex (GO:0070743); positive regulation of NK T cell proliferation (GO:0051142); positive regulation of JAK-STAT cascade (GO:0046427); interleukin-23 receptor binding (GO:0045519); positive regulation of T cell proliferation (GO:0042102); immune response (GO:0006955); extracellular space (GO:0005615); cytokine activity (GO:0005125)